A biosynthetic gene cluster
Organism: Fusarium  graminearum  PH-1  (NCBI taxon 229533)
Biosynthetic class: PKS, Type I
Locus: HG970334.1, positions 11300-27206. Evidence linking the locus to the compound: Knock-out studies [doi:10.3389/ffunb.2023.1264366]
Annotation: completeness complete, quality high, entry retired (validation failed).

Annotated genes
- fgr1 (FGRAMPH1_01G16085): polyketide synthase
- fgr2 (FGRAMPH1_01G16083): hypothetical protein
- fgr3 (FGRAMPH1_01G16081): Acetyltransferase
- fgr4 (FGRAMPH1_01G16079): Cyclase
- fgr5 (FGRAMPH1_01G16077): Glycosyltransferase

References: doi:10.3389/ffunb.2023.1264366

This cluster makes Fugralin A, Fugralin B (MIBiG BGC0002971).

Compounds
- Fugralin A: C12H20O4; class Linear polyketide; SMILES COC(C(C)(C)C(C(C)C(O)/C=C/C)=O)=O; structure evidence: NMR [doi:10.3389/ffunb.2023.1264366]
- Fugralin B: C11H16O3; class Cyclic polyketide; SMILES O=C(C1(C)C)OC(/C=C/C)C(C)C1=O; structure evidence: NMR [doi:10.3389/ffunb.2023.1264366]